Pathway: siroheme biosynthesis
Organism: Methanosarcina barkeri (strain Fusaro / DSM 804)

Class: Porphyrin-containing compound metabolism

Sub-pathway: precorrin-2 from uroporphyrinogen III
Step 1 of 1: S-adenosyl-L-methionine-dependent uroporphyrinogen III methyltransferase, gene Mbar_A1791, UniProt Q46BL0, EC 2.1.1.107
  uroporphyrinogen III + 2 S-adenosyl-L-methionine = precorrin-2 + 2 S-adenosyl-L-homocysteine + H(+) [RHEA:32459] PMID:21197080
  Function: Involved in the archaeal biosynthesis of heme. Catalyzes the methylation of carbons 2 and 7 of uroporphyrinogen-III (UROGEN) to yield precorrin-2. It does not catalyze the overmethylation of precorrin-2 to trimethylpyrrocorphin.

Sub-pathway: sirohydrochlorin from precorrin-2
Step 1 of 1: Precorrin-2 dehydrogenase, gene Mbar_A1461, UniProt Q46CH4, EC 1.3.1.76
  precorrin-2 + NAD(+) = sirohydrochlorin + NADH + 2 H(+) [RHEA:15613] PMID:21197080
  Function: Involved in the archaeal biosynthesis of heme. Catalyzes the oxiation of precorrin-2 into sirohydroclorin.
